Organism: Homo sapiens

Regulation collected from pathway and interaction resources:
1. CDK1 (Cyclin-dependent kinase 1) activates [this gene product] [HPRD, HPRD-phos, PhosphoPoint, PhosphoSite, SIGNOR, iPTMnet, phosphoELM; PMID 18669648, 19413330, 19651622, 20068231, 7673335, 7724583, 9099746]
2. UBB (Polyubiquitin-B) acts on [this gene product] [DIP, InnateDB, SPIKE; PMID 17597759, 21209336, 24816145]
3. CSNK2A1 (Casein kinase II subunit alpha) acts on [this gene product] [HPRD, PhosphoSite, phosphoELM; PMID 8663123]
4. CSNK2A2 (Casein kinase II subunit alpha') acts on [this gene product] [HPRD, PhosphoPoint, PhosphoSite, phosphoELM; PMID 8663123]
5. Signalling regulators without a cited paper, each activates [this gene product]: PLG [Wang]
6. Signalling regulators without a cited paper, each inhibits [this gene product]: SERPINF2 [Wang]
7. Phosphorylation at Ser4 by CDK1 [HPRD, KEA, PhosphoSite, SIGNOR, phosphoELM; PMID 20068231, 7673335, 9099746]
8. Phosphorylation at Ser13 by CSNK2A1 [HPRD, KEA, PhosphoSite, phosphoELM; PMID 8663123]; CSNK2A2 [HPRD, KEA, PhosphoSite, phosphoELM; PMID 8663123]
9. Phosphorylation at Ser835 by CDK1 [HPRD, KEA, PhosphoSite, SIGNOR, phosphoELM; PMID 18669648, 19413330, 19651622, 20068231, 7724583]
10. Binding partners, no direction known: GAN [HPRD, Lit-BM-17, SPIKE; PMID 16227972, 17145710]; HSPH1 [HPRD, SPIKE; PMID 14733918, 16713569]; MGMT [HPRD, SPIKE; PMID 8573590, 16713569]; OTUB1 [HINT, IntAct; PMID 26752685, 32814053]; RPS27A [DIP, HINT, KEGG; PMID 17597759, 21209336, 30279270, 35271311]; SEMA3F [HPRD, SPIKE; PMID 16169070, 16713569]; TAF9 [HPRD, SPIKE; PMID 16713569]; TMCC2 [HPRD, SPIKE; PMID 16169070, 16713569]; TSSC4 [HPRD, SPIKE; PMID 16169070, 16713569]; UBC [DIP, HINT, KEGG, Lit-BM-17; PMID 17597759, 21209336, 12938929, 19850743, 24816100, 27182664, 28190767, 30279270, 8550581, 9644242, 17550899, 17980597]; UBE2E1 [BioGRID, HINT; PMID 16428300, 29034082, 17597759, 22069333, 25260751, 25527291, 27425610, 34739193, 36563856, 8576257]; UBE2J1 [HINT, Lit-BM-17, SPIKE; PMID 17597759, 31518855, 19549727]; UBE2K [BioGRID, HINT; PMID 2265617, 8125920, 17597759, 27425610, 30097011, 30336976, 32101714, 35271311, 9857030]; UBE2L3 [BioGRID, HINT; PMID 30246024, 11807090, 17597759, 19250909, 22069333, 22350887, 25026213, 25527291, 27182664, 27425610, 28924046, 29263404, 29643511, 30097011, 30279270, 30587574, 34518685, 35271311, 36114200, 36563856, 36660824, 36758106, 8576257]; UBE2N [HINT, InnateDB; PMID 14517261, 25527291, 27182664, 29537486, 30097011, 31638574, 33619271, 35271311, 35355521, 36563856, 18570872, 19734906]; UBE2Z [BioGRID, HINT; PMID 25768649, 27425610, 36758106]

Intercellular roles and location: intracellular, transmembrane, transmembrane predicted

Target: UBA1
Identifier: P22314
Protein name: Ubiquitin-like modifier-activating enzyme 1